# E3 ubiquitin-protein ligase CHIP (E3) (E3 ubiquitin-protein ligase CHIP, STUB1, UniProt Q9UNE7)

Organism: Homo sapiens
EC: 2.3.2.27

## Function
E3 ubiquitin-protein ligase which targets misfolded chaperone substrates towards proteasomal degradation. Collaborates with ATXN3 in the degradation of misfolded chaperone substrates: ATXN3 restricting the length of ubiquitin chain attached to STUB1/CHIP substrates and preventing further chain extension. Ubiquitinates NOS1 in concert with Hsp70 and Hsp40. Modulates the activity of several chaperone complexes, including Hsp70, Hsc70 and Hsp90. Mediates transfer of non-canonical short ubiquitin chains to HSPA8 that have no effect on HSPA8 degradation. Mediates polyubiquitination of DNA polymerase beta (POLB) at 'Lys-41', 'Lys-61' and 'Lys-81', thereby playing a role in base-excision repair: catalyzes polyubiquitination by amplifying the HUWE1/ARF-BP1-dependent monoubiquitination and leading to POLB-degradation by the proteasome. Mediates polyubiquitination of CYP3A4. Ubiquitinates EPHA2 and may regulate the receptor stability and activity through proteasomal degradation. Acts as a co-chaperone for HSPA1A and HSPA1B chaperone proteins and promotes ubiquitin-mediated protein degradation (PubMed:27708256). Negatively regulates the suppressive function of regulatory T-cells (Treg) during inflammation by mediating the ubiquitination and degradation of FOXP3 in a HSPA1A/B-dependent manner (PubMed:23973223). Likely mediates polyubiquitination and downregulates plasma membrane expression of PD-L1/CD274, an immune inhibitory ligand critical for immune tolerance to self and antitumor immunity. Negatively regulates TGF-beta signaling by modulating the basal level of SMAD3 via ubiquitin-mediated degradation (PubMed:24613385).

## Regulation
E3 ubiquitin-protein ligase CHIP (E3) activates (+) [Ubiquitin Complex:Ubiquitin-conjugating enzyme E2 E1]